A drug group

The drug group described above: Cevipabulin
KEGG drug group DG01413

## Members
- D06576  Cevipabulin fumarate (USAN)
- D08889  Cevipabulin succinate (USAN)
